(R)-mandelonitrile beta-glucosyltransferase
Rhea reaction RHEA:55984

Enzyme classification: EC 2.4.1.354, (R)-mandelonitrile beta-glucosyltransferase
Equation: (R)-mandelonitrile + UDP-alpha-D-glucose = (R)-prunasin + UDP + H(+)
Left side:
- (R)-mandelonitrile: CHEBI:18450; formula C8H7NO, charge 0; SMILES N#C[C@H](O)c1ccccc1
- UDP-alpha-D-glucose [UDP-α-D-glucose(2−)]: CHEBI:58885; formula C15H22N2O17P2, charge -2; SMILES O=c1ccn([C@@H]2O[C@H](COP(=O)([O-])OP(=O)([O-])O[C@H]3O[C@H](CO)[C@@H](O)[C@H](O)[C@H]3O)[C@@H](O)[C@H]2O)c(=O)[nH]1
Right side:
- (R)-prunasin: CHEBI:17396; formula C14H17NO6, charge 0; SMILES N#C[C@H](O[C@@H]1O[C@H](CO)[C@@H](O)[C@H](O)[C@H]1O)c1ccccc1
- UDP [UDP(3−)]: CHEBI:58223; formula C9H11N2O12P2, charge -3; SMILES O=c1ccn([C@@H]2O[C@H](COP(=O)([O-])OP(=O)([O-])[O-])[C@@H](O)[C@H]2O)c(=O)[nH]1
- H(+) [hydron]: CHEBI:15378; formula H, charge 1; SMILES [H+]
Reaction SMILES (left to right): N#C[C@H](O)C1=CC=CC=C1.O=C1C=CN([C@@H]2O[C@H](COP(=O)([O-])OP(=O)([O-])O[C@H]3O[C@H](CO)[C@@H](O)[C@H](O)[C@H]3O)[C@@H](O)[C@H]2O)C(=O)N1>>N#C[C@H](O[C@@H]1O[C@H](CO)[C@@H](O)[C@H](O)[C@H]1O)C1=CC=CC=C1.O=C1C=CN([C@@H]2O[C@H](COP(=O)([O-])OP(=O)([O-])[O-])[C@@H](O)[C@H]2O)C(=O)N1.[H+]
Status: approved, chemically balanced.
Cross-references: MetaCyc RXN-18095; KEGG R10638
Comment: Published in: Franks, T. K., Yadollahi, A., Wirthensohn, M. G., Guerin, J. R., Kaiser, B. N., Sedgley, M. and Ford, C. M. A seed coat cyanohydrin glucosyltransferase is associated with bitterness in almond (Prunus dulcis) kernels. Funct. Plant Biol. 35 (2008) 236–246.

Enzymes curated in Swiss-Prot (1 proteins, 1 organisms):
- Prunus dulcis (Almond) (Amygdalus dulcis): UGT85A19, (R)-mandelonitrile beta-glucosyltransferase (B2XBQ5; physiological direction left-to-right; experimental; PMID:32688778)
